Polyketide sugar unit biosynthesis in Nitrosomonas europaea
Subsystem of Canto-Encalada2022-FBA of simultaneous degradation of ammonia and pollutants (BioModels BIOMD0000001061), a genome-scale metabolic model of Nitrosomonas europaea. It holds 4 reactions and 4 genes.
The model assigns no subsystems; reactions are grouped by the KEGG pathway of their KEGG reaction, so a group may be only a fragment of its pathway.

1. Glucose-1-phosphate thymidylyltransferase (G1PTT), EC 2.7.7.24
   DTTP + D-Glucose 1-phosphate + H+ → DTDPglucose + Diphosphate  (cytosol)
   Genes: ALW85_RS03540
   Rhea 15225, 15226; KEGG R02328; MetaNetX MNXR99846

2. DTDPglucose 4,6-dehydratase (TDPGDH), EC 4.2.1.46
   DTDPglucose → DTDP-4-dehydro-6-deoxy-D-glucose + H2O  (cytosol)
   Genes: ALW85_RS02480
   Rhea 17221, 17222; KEGG R06513; MetaNetX MNXR104761

3. DTDP-4-dehydrorhamnose 3,5-epimerase (TDPDRE), EC 5.1.3.13
   DTDP-4-dehydro-6-deoxy-D-glucose → DTDP-4-dehydro-6-deoxy-L-mannose  (cytosol)
   Genes: ALW85_RS03545
   Rhea 16969, 16970; KEGG R06514; MetaNetX MNXR104759

4. DTDP-4-dehydrorhamnose reductase (TDPDRR), EC 1.1.1.133
   DTDP-4-dehydro-6-deoxy-L-mannose + H+ + NADPH → DTDP-L-rhamnose + NADP+  (cytosol)
   Genes: ALW85_RS05335
   Rhea 21796, 21797; KEGG R02777; MetaNetX MNXR104760

Genes: ALW85_RS03540, ALW85_RS03545, ALW85_RS05335, ALW85_RS02480